PCYT2 (Homo sapiens): relations recorded in HumanCyc
The pairs below are inferred automatically from reactions and complexes. Any citations are for those, not for the pair itself.

PCYT2 catalyses a step that follows the step catalysed by CTPS1 [PMID 9083101, 10899599, 16179339, 16820675, 18583706]; CTPS2 [PMID 9083101, 10899599, 16179339, 16820675, 18583706]; NME1 [PMID 9083101, 9924799]; NME2 [PMID 9083101, 9924799]; NME2P1 [PMID 9083101]; NME3 [PMID 9083101]; NME4 [PMID 9083101, 9098850]; NME5 [PMID 9083101]; NME6 [PMID 9083101]; NME7 [PMID 9083101]; SGPL1 [PMID 9083101, 11018465, 18558101, 18583706, 30090628, 30635364].